An enzyme class
Reactions measured:
- H2O + 5'-Deoxy-5'-(methylthio)adenosine <-> NH3 + 5'-Methylthioinosine

EC 3.5.4.31, S-methyl-5'-thioadenosine deaminase (SABIO-RK enzyme)
Other names: S-methyl-5'-thioadenosine amidohydrolase; MTA deaminase; 5-methylthioadenosine deaminase
Class: Hydrolases > Acting on carbon-nitrogen bonds, other than peptide bonds > In cyclic amidines